nitrogen regulatory protein PII 2
KEGG ortholog K02590
Symbol: nifHD2, nifI2

[Functional classification]
- KEGG Orthology (KO) > Not Included in Pathway or Brite > Unclassified: genetic information processing > Transcription

[Cross-references]
- COG: COG0347
